ModelSEED biochemistry: EC 2.8.5

2 reactions.

H2S2O3 + phosphoserine => Phosphate + L-Selenocysteine
  unnamed reaction, rxn45672; EC 2.8.5.1; MetaCyc RXN-18665; Rhea 52420, 52421, 52422, 52423
H2S2O3 + C15812 + 2 Cytochromes-C-Oxidized <=> 2 H+ + 2 Cytochromes-C-Reduced + SoxY-Thiocysteine-S-Sulfate
  unnamed reaction, rxn44982; EC 2.8.5.2; MetaCyc RXN-18796; not balanced as written (MI:C:-1/N:-1/O:-1|CI:1)